One lipid class (a kind of Monolysocardiolipins), from SwissLipids.
SMILES: O[C@H](COC([*])=O)COP([O-])(=O)OCC(O)COP([O-])(=O)OC[C@@H](COC([*])=O)OC([*])=O

The entry described above is 2-monolysocardiolipin.